Pathway figure: Anti-senescence effect and molecular mechanisms of royal jelly (RJ) and its components on cellular senescence, healthy aging, and longevity induced by endogenous and exogenous factors
Paper: Royal Jelly: Biological Action and Health Benefits. Nada Oršolić, et al. Int J Mol Sci. 2024 Jun;25(11). PMC11172503, F2
Candidate Homo sapiens genes, from OCR of the figure and alias matching: ATM, ATR, CDK2, CDK4, CDK6

Caption: Anti-senescence effect and molecular mechanisms of royal jelly (RJ) and its components on cellular senescence, healthy aging, and longevity induced by endogenous and exogenous factors. Cellular senescence is triggered by various intrinsic and extrinsic stimuli such as ROS, inflammation, mitochondrial dysfunction, genotoxic stress, irradiation and chemotherapeutic agents, telomere shortening, irreversible DNA damage, or signals such as oncogene activation or the overexpression of pluripotency factors. These stressors initiate various cellular signaling cascades, ultimately resulting in the activation of p53, p16Ink4a, or both. Their activation induces cell cycle arrest by inhibiting cyclin D–Cdk4/6 and cyclin E–Cdk2 and prevents Rb inactivation, resulting in continuous repression of E2F target genes required for S-phase. ARF can inhibit MDM2 and stabilize p53, which leads to the arrest of the cell cycle and cellular aging and the possibility of repairing minor damages. Accordingly, senescence is associated with several molecular and phenotypic alterations, such as senescence-associated secretory phenotype (SASP), cell cycle arrest, DNA damage response (DDR), senescence-associated β-galactosidase, morphogenesis, and chromatin remodeling. The anti-senesce effects of RJ and its component (MRJPs, 10-had, and RJPs) is the result of the interplay between several genes involved in downregulation of insulin/insulin-like growth factor-1 signaling (IIS) and targeting of rapamycin (mTOR), upregulation of the epidermal growth factor (EGF) signaling, dietary restriction, and enhancement of antioxidative capacity via Nrf2 activation. These signaling pathways affect cellular processes associated with longevity: DNA repair, autophagy, antioxidant activity, anti-inflammatory activity, stress resistance, and cell proliferation. In addition, RJ suppresses cellular senescence by upregulation of SOD1 and downregulation of Mtor and catenin beta like-1, and by regulating the expression levels of p53, p16, and p21. The life-expanding effect of RJ possibly originates from its antioxidant and anti-inflammatory properties, which can promote healthy aging by improving glycemic status, lipid profiles, and oxidative stress and hence can prevent the occurrence of various debilitating metabolic diseases. Furthermore, it should be noted that RJ contains epigenetically active compounds that inhibit DNMT3 or HDAC3, thus changing the epigenetic information generated in response to exogenous and endogenous factors during the aging process. Note: ATM, Ataxia telangiectasia mutated; ATR, Ataxia telangiectasia mutated and Rad3 related; BDNF, brain-derived neurotrophic factor; CDK2, Cyclin-dependent kinase 2; CDK4/6, Cyclin-dependent kinase 4 and 6; ER stress, Endoplasmic reticulum stress; NGF, nerve growth factor; Nrf2, nuclear factor-erythroid 2-related factor 2; p21 and p16, cyclin dependent kinase (CDK) inhibitors; Rb, retinoblastoma protein; ROS, Reactive oxygen species; SA-β-gal, senescence-associated β-galactosidase; SAHF, Senescence-associated heterochromatin foci; SASP, Senescence-associated secretory phenotype; TAFs, telomere-associated foci
